# SPI1 (Spi-1 proto-oncogene)

Organism: Homo sapiens
Source: CollecTRI
Content: signed transcription factor to target gene interactions collected from curated and text-mined resources

Activated targets (68):
- ACP5 (acid phosphatase 5, tartrate resistant): ExTRI, SIGNOR, TRRUST; PMID 11425859, 11481336, 14962802, 18063694
- ALDH1A2 (aldehyde dehydrogenase 1 family member A2): GOA; PMID 30413670
- ALOX15 (arachidonate 15-lipoxygenase): ExTRI, TRRUST; PMID 16320347
- BTK (Bruton tyrosine kinase): ExTRI, NTNU curated, TFactS, TRRUST; PMID 10362515, 8562928, 8934542
- CCL22 (C-C motif chemokine ligand 22): GOA; PMID 30718772
- CCL5 (C-C motif chemokine ligand 5): CytReg, ExTRI, TRRUST; PMID 10760799, 16707500
- CCR7 (C-C motif chemokine receptor 7): GOA; PMID 31314592
- CD14 (CD14 molecule): ExTRI, NTNU curated, SIGNOR; PMID 12393465, 18227805
- CD40 (CD40 molecule): DoRothEA-A, ExTRI, TFactS, TRRUST; PMID 10823830, 11481336, 14962802, 19801646
- CEBPE (CCAAT enhancer binding protein epsilon): ExTRI, GEREDB; PMID 12032776, 17562868
- CLEC4G (C-type lectin domain family 4 member G): ExTRI, TRRUST; PMID 19111020
- CSF1 (colony stimulating factor 1): CytReg, ExTRI, GEREDB, TRRUST; PMID 10080908, 12130514, 25574134, 8622667, 9632776, 9988737
- CSF2RA (colony stimulating factor 2 receptor subunit alpha): DoRothEA-A, GEREDB, TFactS, TRRUST; PMID 7565736
- CSF3R (colony stimulating factor 3 receptor): DoRothEA-A, ExTRI, TFactS, TRRUST; PMID 10453008, 20864248, 7964503, 8695841
- CTSE (cathepsin E): TFactS; PMID 11322887
- CTSG (cathepsin G): DoRothEA-A, ExTRI, TRRUST; PMID 16019164
- CTSK (cathepsin K): ExTRI, GOA, TRRUST; PMID 15304486, 19288495
- CTSS (cathepsin S): DoRothEA-A, ExTRI, TFactS, TRRUST; PMID 16365419
- CXCL8 (C-X-C motif chemokine ligand 8): CytReg; PMID 25567680
- CXCL9 (C-X-C motif chemokine ligand 9): CytReg, ExTRI; PMID 15959530, 20585034
- CXCR1 (C-X-C motif chemokine receptor 1): ExTRI, TFactS, TRRUST; PMID 9867862
- CYBB (cytochrome b-245 beta chain): DoRothEA-A, ExTRI, HTRI, TRRUST; PMID 10233904, 11241298, 11926990, 15618156, 9593745
- DCSTAMP (dendrocyte expressed seven transmembrane protein): ExTRI, NTNU curated; PMID 17402846, 21990371
- EBF1 (EBF transcription factor 1): ExTRI, Pavlidis2021; PMID 17101802
- EBI3 (Epstein-Barr virus induced 3): CytReg, ExTRI; PMID 15728491
- EGR2 (early growth response 2): SIGNOR; PMID 16923394
- ELANE (elastase, neutrophil expressed): DoRothEA-A, ExTRI, GEREDB, NTNU curated, TRRUST; PMID 14732495, 16247445, 8756629, 9192779, 9689920
- FCER1A (Fc epsilon receptor Ia): ExTRI, Pavlidis2021, SIGNOR, TRRUST; PMID 11971001, 24639354
- FCER2 (Fc epsilon receptor II): GEREDB; PMID 21057087
- FCGR1A (Fc gamma receptor Ia): DoRothEA-A, ExTRI, SIGNOR, TFactS, TRRUST; PMID 10820245, 12130529, 12393465, 14734612, 15304324, 7869026, 8035786
- FCRL6 (Fc receptor like 6): ExTRI, SIGNOR; PMID 12695521
- FLI1 (Fli-1 proto-oncogene, ETS transcription factor): ExTRI, GEREDB, SIGNOR, TFactS, TRRUST; PMID 10523830, 23056458, 9858537
- hsa-miR-223-3p: GEREDB; PMID 19059913
- IFIT3 (interferon induced protein with tetratricopeptide repeats 3): DoRothEA-A, ExTRI, HTRI, TRRUST; PMID 21176776
- IL10 (interleukin 10): CytReg, ExTRI, HTRI; PMID 12424622, 18843277, 19592658, 20072143, 25567680
- IL18 (interleukin 18): CytReg, ExTRI, TRRUST; PMID 10438937, 14991611
- IL1B (interleukin 1 beta): CytReg, ExTRI, TRRUST; PMID 10328874, 10453013, 10490619, 10801783, 11359842, 11823535, 12061786, 16439360, 17283046, 17386941, 18173740, 18566416 and 5 more
- IL1RN (interleukin 1 receptor antagonist): CytReg, ExTRI, TFactS; PMID 12423202, 20032313, 9727052
- IL4 (interleukin 4): CytReg, ExTRI; PMID 11150515, 19592658, 21957289
- IL5 (interleukin 5): TRRUST; PMID 19487701
- IL9 (interleukin 9): CytReg, GEREDB; PMID 20431622, 22904310
- ITGAM (integrin subunit alpha M): DoRothEA-A, ExTRI, GEREDB, SIGNOR, TFactS, TRRUST; PMID 12393465, 15163413, 19502584, 19747912, 25005557, 8095266, 8955212, 9295016
- ITGB2 (integrin subunit beta 2): DoRothEA-A, ExTRI, TFactS, TRRUST; PMID 10542290, 16735694, 7559529, 7846055, 8670251, 9295016, 9582348
- JDP2 (Jun dimerization protein 2): GOA; PMID 20139074
- JUN (Jun proto-oncogene, AP-1 transcription factor subunit): ExTRI, SIGNOR; PMID 10537109, 16973595, 17041602, 19528235
- LILRB3 (leukocyte immunoglobulin like receptor B3): ExTRI, NTNU curated; PMID 21555536
- MEIS1 (Meis homeobox 1): SIGNOR; PMID 26622774
- NAB2 (NGFI-A binding protein 2): SIGNOR; PMID 16923394
- NCF2 (neutrophil cytosolic factor 2): ExTRI, TRRUST; PMID 10570299, 20025940
- NR1I2 (nuclear receptor subfamily 1 group I member 2): Pavlidis2021; PMID 25265064
- NR4A1 (nuclear receptor subfamily 4 group A member 1): GOA; PMID 31146003
- OAS1 (2'-5'-oligoadenylate synthetase 1): GOA; PMID 28481873
- OSCAR (osteoclast associated Ig-like receptor): ExTRI, GEREDB, SIGNOR; PMID 12695521, 16046394, 16109714
- PEBP1 (phosphatidylethanolamine binding protein 1): TRRUST; PMID 9334192
- PLAU (plasminogen activator, urokinase): GEREDB; PMID 9743289
- PRG2 (proteoglycan 2, pro eosinophil major basic protein): TRRUST; PMID 12202480
- PTGIR (prostaglandin I2 receptor): DoRothEA-A, ExTRI, HTRI, TRRUST; PMID 19118563, 22381139
- RNASE2 (ribonuclease A family member 2): DoRothEA-A, ExTRI, HTRI, TRRUST; PMID 9490699
- SPI1 (Spi-1 proto-oncogene): ExTRI, NTNU curated, SIGNOR, TFactS; PMID 11114304, 11835402, 11997509, 12027437, 12032776, 12036891, 15767686, 1620109, 16254139, 17994017, 19818654, 19825991 and 18 more
- TAL2 (TAL bHLH transcription factor 2): SIGNOR; PMID 24086757
- THPO (thrombopoietin): GEREDB; PMID 9305885
- TLR4 (toll like receptor 4): DoRothEA-A, ExTRI, GEREDB, TFactS, TRRUST; PMID 10734131, 11780066, 16093364, 16424218, 16785240, 17495427, 18485892, 20956019, 24155397
- TNF (tumor necrosis factor): CytReg, ExTRI, TRRUST; PMID 10748079, 18357389, 18408586, 18802049, 19646961, 25567680, 8998076
- TNFRSF10B (TNF receptor superfamily member 10b): GOA; PMID 28362429
- TNFSF10 (TNF superfamily member 10): CytReg, ExTRI, GOA, NTNU curated; PMID 19749795, 28481873
- TNFSF4 (TNF superfamily member 4): CytReg; PMID 27708417
- XAF1 (XIAP associated factor 1): GOA; PMID 28481873
- ZNF521 (zinc finger protein 521): GOA; PMID 27506447

Repressed targets (20):
- ANXA1 (annexin A1): SIGNOR; PMID 19428102
- BCL6 (BCL6 transcription repressor): DoRothEA-A, GOA, HTRI, TRRUST; PMID 15892171, 19564417, 31000603
- CD68 (CD68 molecule): DoRothEA-A, ExTRI, GEREDB, SIGNOR, TFactS, TRRUST; PMID 12676954, 9479000
- GATA1 (GATA binding protein 1): ExTRI, GEREDB, NTNU curated, TRRUST; PMID 10411939, 11001896, 11023493, 14559995, 20304827
- GATA2 (GATA binding protein 2): ExTRI, GEREDB, NTNU curated, SIGNOR; PMID 10411939, 12433372
- HBB (hemoglobin subunit beta): ExTRI, GEREDB; PMID 18076876, 9028962
- HES1 (hes family bHLH transcription factor 1): GEREDB; PMID 12027437
- HLA-DQB1 (major histocompatibility complex, class II, DQ beta 1): GEREDB; PMID 7592651, 9442396
- IL13 (interleukin 13): GEREDB; PMID 18680724
- ITGB5 (integrin subunit beta 5): GEREDB; PMID 17277151
- MACROD1 (mono-ADP ribosylhydrolase 1): TRRUST; PMID 19698236
- MAPK1 (mitogen-activated protein kinase 1): ExTRI, TRRUST; PMID 10727414, 22075620
- MMP1 (matrix metallopeptidase 1): ExTRI, GEREDB; PMID 14688368, 17030072, 9178763
- MMP2 (matrix metallopeptidase 2): ExTRI, NTNU curated; PMID 10867017
- MYB (MYB proto-oncogene, transcription factor): DoRothEA-A, ExTRI, GEREDB, TFactS; PMID 12027437, 9292515
- MYC (MYC proto-oncogene, bHLH transcription factor): ExTRI, GEREDB; PMID 11593411
- OPRM1 (opioid receptor mu 1): ExTRI, NTNU curated, TFactS; PMID 14998994
- PARG (poly(ADP-ribose) glycohydrolase): DoRothEA-A, ExTRI, GEREDB, HTRI, TRRUST; PMID 19076642
- TAL1 (TAL bHLH transcription factor 1, erythroid differentiation factor): DoRothEA-A, GEREDB, TFactS; PMID 16298389
- TRIM10 (tripartite motif containing 10): ExTRI, GEREDB; PMID 18560381

Targets with no sign in the literature, counted as activated by default (258):
- A2M: ExTRI; PMID 8959374
- AAR2: ExTRI; PMID 17361224
- ABL1 (ABL proto-oncogene 1, non-receptor tyrosine kinase): ExTRI; PMID 7678251
- ACAN: ExTRI; PMID 10753864
- ADAR: ExTRI; PMID 19422845
- ADGRE4P: ExTRI; PMID 17116688
- AICDA: ExTRI, GEREDB; PMID 20299102
- AKT1: ExTRI; PMID 9738010
- ANP32A (acidic nuclear phosphoprotein 32 family member A): ExTRI; PMID 15136563
- APOM: ExTRI; PMID 21454713
- ARG1: ExTRI; PMID 21757649
- ATP1A3: ExTRI; PMID 24219545
- ATP9B: ExTRI; PMID 9305885
- AXIN1: ExTRI; PMID 23284905
- BACE1: ExTRI; PMID 18341989
- BCL2L1: ExTRI; PMID 11278399
- BCL2L11: ExTRI; PMID 23852375
- BGLAP: ExTRI; PMID 10022617
- BLNK: NTNU curated; PMID 22956576
- BLOC1S5: ExTRI; PMID 9858537
- BPI (bactericidal permeability increasing protein): DoRothEA-A, TFactS, TRRUST; PMID 14623259
- BSG: ExTRI; PMID 11814679
- C1QB (complement C1q B chain): ExTRI; PMID 21862594
- CACNA1C (calcium voltage-gated channel subunit alpha1 C): ExTRI; PMID 9359424
- CALM1 (calmodulin 1): ExTRI; PMID 10945244
- CASP8: ExTRI; PMID 17565448
- CBFA2T3: ExTRI; PMID 21518930
- CCK: ExTRI; PMID 8561897
- CCL2: CytReg, ExTRI, GOA, TRRUST; PMID 17255531, 24429361
- CCL3: ExTRI; PMID 18485892
- CCND2: ExTRI; PMID 17051239
- CD163: TRRUST; PMID 10725797
- CD1D: ExTRI; PMID 16002702
- CD209: ExTRI, GEREDB, TFactS; PMID 16051608, 19386588
- CD22 (CD22 molecule): TRRUST; PMID 15892171
- CD33: GEREDB; PMID 9734649
- CD34: ExTRI; PMID 15583020
- CD44: ExTRI; PMID 21320469
- CD72: ExTRI, GEREDB, TFactS; PMID 9498769
- CD80: ExTRI; PMID 21119111
- CD86: ExTRI; PMID 21119111
- CDH1: ExTRI; PMID 19423615, 22472882
- CDK6: ExTRI; PMID 12833137
- CDKN1B: ExTRI; PMID 12773549
- CDKN2A (cyclin dependent kinase inhibitor 2A): ExTRI; PMID 16331260
- CIITA: ExTRI; PMID 20363966, 22112519
- CLEC5A: ExTRI; PMID 21094529
- CLEC7A: ExTRI; PMID 20065023
- CSF1R: DoRothEA-A, ExTRI, TFactS; PMID 17116688, 8264604, 8302571, 9506963
- CSF2: ExTRI; PMID 7565736
- CSF2RB: ExTRI, TFactS; PMID 10453008
- CSF3: ExTRI, GEREDB; PMID 10677505, 12130514, 12958595, 20864248
- CTNND2: ExTRI; PMID 21106062
- CYBA: GEREDB; PMID 11241298
- CYP11A1: ExTRI; PMID 10446912
- DAB2: ExTRI; PMID 11823414
- DAPK2: ExTRI, TRRUST; PMID 24038216
- DCN: ExTRI; PMID 24488311
- DEFA1B: ExTRI; PMID 16709851
- DFFB: ExTRI; PMID 18500556
- DRG1: ExTRI; PMID 17178897
- DUSP7: ExTRI; PMID 20629179
- EIF2AK4: ExTRI; PMID 14729979
- EPHB2: ExTRI; PMID 19423615
- ERAP2: GEREDB, TRRUST; PMID 15691326
- ERVK-6: ExTRI; PMID 15661008
- ESR1: ExTRI; PMID 11731618
- ESR2: ExTRI; PMID 11731618
- ETS2: ExTRI, NTNU curated; PMID 10523830
- F10: ExTRI; PMID 11159521
- F12: ExTRI; PMID 11926990
- FASLG: ExTRI; PMID 11970950
- FCER1G (Fc epsilon receptor Ig): ExTRI, NTNU curated; PMID 18629488, 21057087, 23534406, 24639354
- FCGR1BP: TFactS
- FCGRT: ExTRI; PMID 11971001, 15132949, 15304324, 16428815, 18629488
- FES: DoRothEA-A, ExTRI, TRRUST; PMID 7624145, 8657143
- FGFR1: ExTRI; PMID 23852375
- FGFR3: ExTRI; PMID 22832356
- FGL2: ExTRI; PMID 16709865
- FLT3: ExTRI, GEREDB; PMID 15032574, 16271760, 20510866, 20510871
- FN1: ExTRI; PMID 19423615
- FUT2: ExTRI; PMID 10542075
- FZD4: NTNU curated; PMID 17008382
- G6PC1: ExTRI; PMID 10960473
- GAD1: ExTRI; PMID 22832356
- GADD45A (growth arrest and DNA damage inducible alpha): ExTRI; PMID 12048180
- GATA3: GEREDB; PMID 19843690
- GCGR: ExTRI; PMID 11453669
- GFI1: ExTRI, NTNU curated; PMID 20516218, 21297973
- GHR: ExTRI; PMID 10715538
- GHRHR: ExTRI; PMID 23534406
- GNAI2: ExTRI; PMID 12624107
- GRAP2: ExTRI; PMID 15936902
- GSTM1: ExTRI; PMID 11124259, 8887557
- GSTP1: ExTRI; PMID 22112519
- HCK: ExTRI, TRRUST; PMID 21993313
- HGF: ExTRI; PMID 22472882, 9223667, 9315634
- HLA-E: ExTRI; PMID 22112519, 7814871
- HP: ExTRI; PMID 1718961
- HTR2C: ExTRI; PMID 22832356
- ICAM1: ExTRI; PMID 9572487
- IFNA1: ExTRI; PMID 11244574, 17108032, 20585034
- IFNB1: CytReg, ExTRI; PMID 21228327
- IFNG: ExTRI; PMID 12130529, 15345588, 19502584, 20585034, 7814871, 9545284
- IGF1: ExTRI; PMID 19406940
- IGF2: ExTRI; PMID 21812971, 8276819
- IGFBP3 (insulin like growth factor binding protein 3): ExTRI; PMID 17519354
- IGHMBP2: GEREDB; PMID 20441787
- IL12B (interleukin 12B): CytReg, ExTRI, TRRUST; PMID 11254706, 11449355, 25567680
- IL12RB1: ExTRI; PMID 15345588
- IL18R1: ExTRI; PMID 20510871
- IL33R: ExTRI; PMID 22824976
- IL34: CytReg; PMID 25574134
- IL6: CytReg, ExTRI, GEREDB; PMID 15013752, 18680724, 19502584, 23509362, 25567680
- IL7R: ExTRI, NTNU curated; PMID 11869689, 12027437, 17392277
- INS: ExTRI; PMID 10634407
- INSR: ExTRI; PMID 22099628
- IRF4: ExTRI; PMID 16272311
- IRF8: ExTRI; PMID 23623495
- ITGA2B: ExTRI, GEREDB, TRRUST; PMID 9305885
- ITGA3: ExTRI; PMID 16211576
- ITGAL: ExTRI; PMID 9295016
- ITGAX: ExTRI, GEREDB, TRRUST; PMID 19502584, 23284905, 7678251, 9250811, 9295016
- JAK1 (Janus kinase 1): ExTRI; PMID 7814871
- JAK2: ExTRI; PMID 7814871
- JCHAIN (joining chain of multimeric IgA and IgM): DoRothEA-A, ExTRI, NTNU curated, TFactS, TRRUST; PMID 19467243, 7609733, 8406004
- KCNA1: ExTRI; PMID 7592651, 9442396
- KEAP1: ExTRI; PMID 15379550
- KIT: GEREDB; PMID 15032574
- KLF4: IntAct; PMID 17762869
- KPNA7: ExTRI; PMID 20436213
- KRT14: ExTRI; PMID 22832356
- KRT27: ExTRI; PMID 23852375
- KRT9: ExTRI; PMID 19825991
- LCN2: ExTRI; PMID 9339356
- LIMD1 (LIM domain containing 1): ExTRI; PMID 21402070
- LMO2: GEREDB; PMID 17361224
- LRG1: ExTRI, NTNU curated; PMID 18272588
- LSP1: DoRothEA-A, HTRI; PMID 9257843
- LY96: ExTRI; PMID 19632992
- LYZ: ExTRI, GEREDB; PMID 9368014
- MAP1S: ExTRI; PMID 25043887
- MBP (myelin basic protein): ExTRI; PMID 12773549
- ME3 (malic enzyme 3): ExTRI; PMID 23852375
- MET: ExTRI; PMID 19423615, 24503536
- MFGE8: ExTRI; PMID 9211934
- MIR17HG: ExTRI; PMID 21897363
- MIR342: ExTRI; PMID 19151778
- MME: ExTRI, TRRUST; PMID 15892171, 20947507
- MMP9: ExTRI; PMID 22472882
- MNDA: TRRUST; PMID 8809111
- MPO: ExTRI, TFactS; PMID 23554972
- MRC1: TFactS
- MS4A1: TFactS, TRRUST; PMID 11226004, 15892171, 19769942
- MS4A2: ExTRI; PMID 24639354
- MSR1: DoRothEA-A, TFactS, TRRUST; PMID 7777517, 8007948
- MT1A: ExTRI; PMID 20139074
- MTOR (mechanistic target of rapamycin kinase): ExTRI; PMID 19439225
- MYF5: ExTRI; PMID 24482229
- MYOD1: ExTRI; PMID 24482229
- NCF1: DoRothEA-A, TFactS; PMID 9211934
- NCF1C: ExTRI; PMID 10542290, 11241298
- NCF4: DoRothEA-A, GEREDB, TFactS; PMID 12036891
- NF1: ExTRI; PMID 17200120
- NFKBIA: ExTRI; PMID 17699163
- NKX2-5: ExTRI; PMID 17308084
- NOTCH1: ExTRI; PMID 18497996
- NPPA: ExTRI; PMID 18537819
- NR3C1: DoRothEA-A, HTRI, TFactS; PMID 16263717
- NSFL1C: TRRUST; PMID 10542290
- OGG1: ExTRI; PMID 22064374
- ORM1: ExTRI; PMID 1718961
- OSM: ExTRI; PMID 9478976
- OSTM1: ExTRI; PMID 11369700
- P2RY10: TRRUST; PMID 10567398
- PAX5: ExTRI, GEREDB; PMID 10688639, 15469848
- PCGF2: ExTRI; PMID 17452456
- PDGFB: ExTRI; PMID 8662647
- PDLIM7: ExTRI; PMID 7988559
- PI3: ExTRI; PMID 11689575
- PIK3C3: ExTRI; PMID 12663654
- PIN1 (peptidylprolyl cis/trans isomerase, NIMA-interacting 1): ExTRI; PMID 24037986
- PIP: ExTRI; PMID 16093364
- PKD1: ExTRI; PMID 9334192
- PKD2 (polycystin 2, transient receptor potential cation channel): ExTRI; PMID 20025940
- PLEK: ExTRI; PMID 17628529
- POMC: ExTRI; PMID 19049975
- PPBP: DoRothEA-A, TFactS; PMID 9334192
- PPM1E: ExTRI; PMID 22832356
- PRDM1: ExTRI, NTNU curated; PMID 19828640
- PRDX6 (peroxiredoxin 6): ExTRI; PMID 12832449
- PRL: ExTRI; PMID 12242337
- PRTN3: DoRothEA-A, ExTRI, TFactS, TRRUST; PMID 10677505, 8943304
- PTCRA: ExTRI; PMID 11870636
- PTGDS (prostaglandin D2 synthase): ExTRI; PMID 19181746
- PTPN13: ExTRI; PMID 11114304
- PTPN6: ExTRI; PMID 15870198, 17218319
- PTPRC: ExTRI, GEREDB, TFactS; PMID 11114304, 16616894
- PTX3: ExTRI; PMID 18042638
- RAG2: ExTRI; PMID 12027437
- RARA: ExTRI; PMID 12032776, 22105598
- RB1: ExTRI; PMID 12588990, 14559995
- REG1A: ExTRI; PMID 10206983
- RPL11: ExTRI; PMID 20194507
- RPS15: ExTRI; PMID 10634407
- RUNX3 (RUNX family transcription factor 3): ExTRI, NTNU curated; PMID 24249112
- SAMHD1: ExTRI; PMID 10570299, 14734612, 7814871
- SCARB1: TRRUST; PMID 8007948
- SCARB2: TRRUST; PMID 8007948
- SCGB1A1: ExTRI; PMID 11193754
- SERPINB1: DoRothEA-A, ExTRI, HTRI, TFactS; PMID 10861849
- SET: ExTRI; PMID 9468224
- SETDB1 (SET domain bifurcated histone lysine methyltransferase 1): ExTRI; PMID 11959841
- SIN3A: ExTRI; PMID 21518930
- SLC10A1: ExTRI; PMID 21330447
- SLC31A1: ExTRI; PMID 23727574
- SLC6A7: ExTRI; PMID 20696839
- SOCS3: ExTRI; PMID 11682619, 18489773, 22943202
- SP1: ExTRI; PMID 12706891, 22734486
- SP3: ExTRI; PMID 24219545
- SPHK1: ExTRI; PMID 15485866
- SPIB: ExTRI; PMID 7624145, 9511763
- SSR1: ExTRI; PMID 19074398
- STAT3: TRRUST; PMID 24429361
- STAT6: ExTRI; PMID 12778491
- SYK (spleen associated tyrosine kinase): ExTRI; PMID 22472882
- TAF8: ExTRI; PMID 18494554
- TBXA2R: ExTRI; PMID 12466967
- TEC (tec protein tyrosine kinase): ExTRI, TFactS; PMID 19843184, 9177279
- TERT: ExTRI; PMID 17967894, 7988559
- TFEC: ExTRI, GEREDB, TFactS; PMID 9973413
- TGFBR2: ExTRI; PMID 14976186
- TH: ExTRI; PMID 10457011
- TIMP1: ExTRI; PMID 10388555, 10497161, 15102003, 15485866, 22472882, 8559663
- TLE1: ExTRI; PMID 22439931
- TLR2 (toll like receptor 2): ExTRI; PMID 23534406
- TLX3: ExTRI; PMID 17308084
- TNFAIP3: ExTRI; PMID 18042638
- TNFRSF11A: ExTRI, GEREDB, TRRUST; PMID 16083856, 18759249
- TNFSF11: ExTRI; PMID 11425859, 17008384, 23801334
- TOMM70: ExTRI; PMID 22832356
- TREM1: ExTRI, GEREDB; PMID 17634956, 21421043
- TRIM63: ExTRI; PMID 16272311, 21228327, 21757649
- TSFM: ExTRI; PMID 9010239
- TSPO: ExTRI; PMID 17402746, 20469933
- TYROBP: ExTRI; PMID 17827340, 21421043
- UCHL1: ExTRI; PMID 21504384
- UGDH: ExTRI; PMID 16002992
- UTRN: ExTRI; PMID 10359616
- VAV1: DoRothEA-A, ExTRI, GEREDB, TFactS; PMID 11835402
- VIM: ExTRI; PMID 20139074
- WAS: TRRUST; PMID 10066431
- WT1: ExTRI; PMID 18644985
- XYLT2: ExTRI; PMID 22886070
- YWHAB: ExTRI; PMID 14993928
- ZAP70: ExTRI; PMID 22291968
- ZFPM1: ExTRI, NTNU curated; PMID 12032776
- ZNF300: DoRothEA-A, ExTRI, HTRI, TRRUST; PMID 20471086
